MNXR183436: RNA-3'-phosphate:RNA ligase (cyclizing, GMP-forming)

Reaction: GMP + diphosphate + RNA terminal-2',3'-cyclic-phosphate = GTP + RNA 3'-terminal-phosphate
Not balanced or not checked.
Compounds:
- GMP (MNXM1101285; chebi:58115), C10H12N5O8P, charge -2, SMILES NC1=NC2=C(N=CN2[C@@H]2O[C@H](COP(=O)([O-])[O-])[C@@H](O)[C@H]2O)C(=O)N1
- diphosphate (MNXM11; chebi:33019), HO7P2, charge -3, SMILES [H]OP(=O)([O-])OP(=O)([O-])[O-]
- RNA terminal-2',3'-cyclic-phosphate (MNXM741548; seedM:cpd12517)
- GTP (MNXM1103553; chebi:37565), C10H12N5O14P3, charge -4, SMILES NC1=NC2=C(N=CN2[C@@H]2O[C@H](COP(=O)([O-])OP(=O)([O-])OP(=O)([O-])[O-])[C@@H](O)[C@H]2O)C(=O)N1
- RNA 3'-terminal-phosphate (MNXM93895; keggC:C03638), C15H26O19P3*3, charge 0, SMILES [*][C@@H]1O[C@H](COP(=O)(O)O[C@H]2[C@@H](O)[C@H]([*])O[C@@H]2COP(=O)(O)O[C@H]2[C@@H](O)[C@H]([*])O[C@@H]2CO)[C@@H](OP(=O)(O)O)[C@H]1O
EC numbers: 6.5.1.5 (RNA 3'-terminal-phosphate cyclase (GTP))

The same reaction in each source database:
- ModelSEED rxn40308 (RNA-3'-phosphate:RNA ligase (cyclizing, GMP-forming)): GTP + RNA 3'-terminal-phosphate = PPi + H+ + GMP + RNA terminal-2',3'-cyclic-phosphate
